antitoxin MazE4
KEGG ortholog K26984
Symbol: mazE4

## Genes in model organisms
  Mycobacterium tuberculosis H37Rv: mazE4
